Coenzyme A biosynthesis in Buchnera aphidicola subsp. Acyrthosiphon pisum (strain Tuc7)

Class: Cofactor biosynthesis

Sub-pathway: CoA from (R)-pantothenate
Step 4 of 5: Phosphopantetheine adenylyltransferase, gene coaD (BUAPTUC7_577), UniProt B8D8A3, EC 2.7.7.3
  (R)-4'-phosphopantetheine + ATP + H(+) = 3'-dephospho-CoA + diphosphate [RHEA:19801]
  Cofactors: Mg(2+)
  Location: Cytoplasm
  Function: Reversibly transfers an adenylyl group from ATP to 4'-phosphopantetheine, yielding dephospho-CoA (dPCoA) and pyrophosphate.
  Evidence for the pathway: by sequence model
